# AN1-type zinc finger protein 1
KEGG ortholog K24684
Symbol: ZFAND1

Functional classification
KEGG Orthology (KO) > Brite Hierarchies > Protein families: signaling and cellular processes > Domain-containing proteins not elsewhere classified
Domain-containing proteins not elsewhere classified > Zinc finger domain-containing proteins > AN1-type zinc finger domain-containing proteins

Genes in model organisms
Homo sapiens (human): ZFAND1
Mus musculus (house mouse): Zfand1
Rattus norvegicus (rat): Zfand1
Danio rerio (zebrafish): zfand1

References
Turakhiya A et al. ZFAND1 Recruits p97 and the 26S Proteasome to Promote the Clearance of Arsenite-Induced Stress Granules. Mol Cell 70:906-919.e7 (2018) PMID:29804830
